# 1,6-alpha-D-mannosidase
EC 3.2.1.163
Class: Hydrolases > Glycosylases > Glycosidases, i.e. enzymes that hydrolyse O- and S-glycosyl compounds
Systematic name: (1->6)-alpha-mannosyl alpha-D-mannohydrolase

[Reaction]
  Hydrolysis of the (1->6)-linked alpha-D-mannose residues in alpha-D-Manp-(1->6)-D-Manp

[Reactions in KEGG]
  Mannobiose + H2O <=> 2 D-Mannose (R10809)

[Comment]
  The enzyme is specific for (1->6)-linked mannobiose and has no activity towards any other linkages, or towards p-nitrophenyl-alpha-D-mannopyranoside or baker's yeast mannan. It is strongly inhibited by Mn2+ but does not require Ca2+ or any other metal cofactor for activity.

[History]
  EC 3.2.1.163 created 2007

[References]
  Athanasopoulos VI et al. The production, purification and characterisation of two novel alpha-D-mannosidases from Aspergillus phoenicis. Carbohydr Res 340:609-17 (2005) PMID:15721331
